MNXR173946: taxadiene 5alpha-hydroxylase

Reaction: taxa-4(20),11-dien-5alpha-ol + Acceptor + H2O = taxa-4(5),11(12)-diene + a reduced two electron carrier + O2
Not balanced or not checked.
Compounds:
- taxa-4(20),11-dien-5alpha-ol (MNXM1295; chebi:30038), C20H32O, charge 0, SMILES C=C1[C@H]2C[C@@H]3CCC(C)=C(CC[C@]2(C)CC[C@@H]1O)C3(C)C
- Acceptor (MNXM8975; keggC:C00028)
- H2O (WATER; mnx:WATER), H2O, charge 0, SMILES [H]O[H]
- taxa-4(5),11(12)-diene (MNXM1780; chebi:30037), C20H32, charge 0, SMILES CC1=CCC[C@@]2(C)CCC3=C(C)CC[C@@H](C[C@H]12)C3(C)C
- a reduced two electron carrier (MNXM36; metacycM:Donor-H2), H4*, charge 0, SMILES [H][*]([H])([H])[H]
- O2 (MNXM735438; chebi:15379), O2, charge 0, SMILES O=O
EC numbers: 1.14.99.37 (Transferred entry: 1.14.14.176)

The same reaction in each source database:
- ModelSEED rxn17143 (taxadiene 5alpha-hydroxylase; 1.14.99.37-RXN.c; taxa-4,11-diene,hydrogen-donor:oxygen oxidoreductase (5alpha-hydroxylating)): O2 + Taxa-4,11-diene + Donor-H2 = H2O + Taxa-4(20),11(12)-dien-5alpha-ol + Acceptor
